Automatic matches of the figure's words to Homo sapiens gene names (unchecked): RIMS1, MID2, ST8SIA4

Caption: Proposed cellular response mechanism for S. cerevisiae to withstand extracellular low-pH conditions. Low-pH extracellular conditions activate the CWI pathway via the cell stress sensor Mid2. The activated signal transduction cascade leads to stimulation of the MAPK module. A potential lateral cross talk event with Rgd1 is suggested. There is also potentially an alternative mechanism by which the signal is mediated from the Mid2 sensor to Slt2/Mpk1, which is PKC pathway independent. Broken lines indicate potential signal transduction events.
Paper: Our Paths Might Cross: the Role of the Fungal Cell Wall Integrity Pathway in Stress Response and Cross Talk with Other Stress Response Pathways . Beth Burgwyn Fuchs, et al. Eukaryot Cell. 2009 Nov;8(11):1616-1625. PMC2772411, F3
Pathway figure: Proposed cellular response mechanism for S
